Glycerophospholipid metabolism in Shigella boydii serotype 4 (strain Sb227)

Class: Membrane lipid metabolism

Member: Glycerol-3-phosphate dehydrogenase [NAD(P)+], gene gpsA (SBO_3614), UniProt Q31V13, EC 1.1.1.94
  dihydroxyacetone phosphate + NADH + H(+) => sn-glycerol 3-phosphate + NAD(+) [RHEA:11092]
  dihydroxyacetone phosphate + NADPH + H(+) => sn-glycerol 3-phosphate + NADP(+) [RHEA:11096]
  Location: Cytoplasm
  Evidence for the pathway: by sequence model
